sucrose 6F-phosphate phosphorylase
EC 2.4.1.329
Class: Transferases > Glycosyltransferases > Hexosyltransferases
Systematic name: sucrose 6F-phosphate:phosphate 1-alpha-D-glucosyltransferase
Also called: sucrose 6'-phosphate phosphorylase

[Reaction]
sucrose 6F-phosphate + phosphate = alpha-D-glucopyranose 1-phosphate + beta-D-fructofuranose 6-phosphate

[Reactions in KEGG]
Sucrose 6'-phosphate + Orthophosphate <=> D-Glucose 1-phosphate + beta-D-Fructose 6-phosphate (R10987)

[Substrates]
sucrose 6F-phosphate; phosphate

[Products]
alpha-D-glucopyranose 1-phosphate; beta-D-fructofuranose 6-phosphate

[Comment]
The enzyme, isolated from the thermophilic bacterium Thermoanaerobacterium thermosaccharolyticum, catalyses the reversible phosphorolysis of sucrose 6F-phosphate. It also acts on sucrose with lower activity.

[Orthologs]
sucrose 6(F)-phosphate phosphorylase (K21350)

[History]
EC 2.4.1.329 created 2014

[References]
Verhaeghe T et al. The quest for a thermostable sucrose phosphorylase reveals sucrose 6'-phosphate phosphorylase as a novel specificity. Appl Microbiol Biotechnol 98:7027-37 (2014) PMID:24599311
